Text mining of the figure suggests these Homo sapiens genes: IFNG, IRF1, CXCL9, CIITA, MYOG, TNF, HMGB1, TLR4, TRAF2, MYD88, TRAF6, CCL2, PAX7, NOTCH1, STAT1

Caption: a | Interferon-γ (IFNγ)-mediated induction of macrophage activation coordinates the initial inflammatory response and the regulation of muscle differentiation. In the well-characterized signalling pathway through which IFNγ activates the M1 phenotype, the cytokine binds its receptor, leading to the recruitment of the tyrosine kinases Janus kinase 1 (JAK1) and JAK2, which in turn phosphorylate and activate signal transducer and activator of transcription 1 (STAT1) and IFN-regulatory factor 1 (IRF1). Nuclear targeting of dimerized, phosphorylated STAT1 enables it to bind γ-activated sequences (GASs) of target genes, leading to the activation of a range of genes that can promote the pro-inflammatory M1 phenotype. Simultaneously, IFNγ-activated signalling in muscle cells through the JAK–STAT1 pathway increases the expression of MHC class II transactivator (CIITA). During early stages of myogenesis, CIITA binds directly to myogenin (MYOG) and inactivates it, preventing MYOG-mediated induction of myogenic genes that are required for muscle differentiation and function (for example, TNNI2 (which encodes fast skeletal muscle troponin I2 and LMOD2 encoding leiomodin 2)). This helps to retain myogenic precursor cells (MPCs) in an undifferentiated, proliferative state. In later stages of differentiation, increased levels of CIITA lead to its recruitment of EZH2 to the Polycomb-response element (PRE) of muscle-specific genes, which leads to their silencing and prevents the expression of genes that are required to reach the fully mature muscle phenotype. b | Increased release of tumour necrosis factor (TNF) coordinates early myogenic events with the initial inflammatory response during early stages of muscle injury and repair. Although numerous cells, including those of muscle itself, can express TNF, inflammatory cells are the primary sources at early stages post injury. TNF binding to its receptor (TNFR) on macrophages activates signalling through TNFR-associated factor 2 (TRAF2), leading to activation of the inhibitor of nuclear factor-κB kinase (IKK), and the subsequent phosphorylation of inhibitor of nuclear factor-κB (IκB) and activation of nuclear factor-κB (NF-κB). Activated NF-κB then translocates to the cell nucleus to bind to the NF-κB-response element (NRE) of target genes to activate their expression. Expression of those target genes is essential to maintain the initial inflammatory response. Alternatively, the binding of molecules containing damage-associated molecular patterns (DAMPs), especially high mobility group protein B1 (HMGB1) can also activate NF-κB. HMGB1 binds to Toll-like receptor 4 (TLR4) on macrophages to activate NF-κB via myeloid differentiation primary response gene 88 (MYD88) and TRAF6. At the same time, TNF can bind its receptor on the MPC surface to activate mitogen-activated protein kinase (MAPK) kinase 3 (MKK3) or MKK6, leading to the activation of the MAPK p38α. Phosphorylation of EZH2 by p38α causes EZH2 recruitment to the Polycomb repressive complex 2 (PRC2), which leads to binding at the PRE of target genes. Activated EZH2 then trimethylates histone 3 lysine 27 (H3K27) at the target genes, leading to their repression. Two functionally important target genes in activated satellite cells are PAX7 and NOTCH1, and their silencing prepares the satellite cells to transition to the early stages of differentiation. CCL2, CC-chemokine ligand 2; CXCL9, CXC-chemokine ligand 9; IFNγR, IFNγ receptor; IL, interleukin; IL-6R, IL-6 receptor; IL-15R, IL-15 receptor; iNOS, inducible nitric oxide synthase; PCG2, Polycomb group 2; SOCS, suppressor of cytokine signalling.
Paper: Regulation of muscle growth and regeneration by the immune system. James G. Tidball. Nat Rev Immunol. ;17(3):165-178. PMC5452982, F3
Pathway figure: Regulation of muscle growth and regeneration by the immune system
